A mathematical model

Component membrane
  values: V = -60 millivolt, C = 10 picofarad
  d(V)/dtime = (-(I_Ca + I_K + I_SK + I_DA)) / C
Component I_K
  values: gK = 4 nanosiemens
  I_K = gK * n * (V - VK)
Component n
  values: n = 0.1, lambda = 0.7, tau_n = 30 millisecond, vn = -5 millivolt, sn = 10 millivolt
  d(n)/dtime = lambda * (n_infinity - n) / tau_n
  n_infinity = 1 / (1 + exp((vn - V) / sn))
Component I_Ca
  values: gCa = 2 nanosiemens
  I_Ca = gCa * m_infinity * (V - VCa)
Component m
  values: vm = -20 millivolt, sm = 12 millivolt
  m_infinity = 1 / (1 + exp((vm - V) / sm))
Component I_SK
  values: gSK = 1.7 nanosiemens, ks = 0.5 micromolar
  I_SK = gSK * s_infinity * (V - VK)
  s_infinity = Ca^2 / (Ca^2 + ks^2)
Component I_DA
  values: gA = 25 nanosiemens
  I_DA = I_A
  I_A = gA * a_infinity * h * (V - VK)
Component a
  values: va = -20 millivolt, sa = 10 millivolt
  a_infinity = 1 / (1 + exp((va - V) / sa))
Component h
  values: h = 0.1, tau_h = 20 millisecond, vh = -60 millivolt, sh = 5 millivolt
  d(h)/dtime = (h_infinity - h) / tau_h
  h_infinity = 1 / (1 + exp((V - vh) / sh))
Component Ca
  values: Ca = 0.1 micromolar, fc = 0.01, alpha = 0.0015 micromolar femtocoulomb, kc = 0.16 first order rate constant
  d(Ca)/dtime = (-fc) * (alpha * I_Ca + kc * Ca)
Component PRL
  values: kPRL = 1 micromolar 4
  PRL = kPRL * Ca^4
Component model_parameters
  values: VK = -75 millivolt, VCa = 50 millivolt

This is Low dose of dopamine may stimulate prolactin secretion by increasing fast potassium currents (CellML model, repository ModelEngineering/ExplorerSB).

Publication: PMID 17058022

The authors highlight that the original code they wrote for this model can be downloaded here. This particular CellML version of the model has the A-type potassium current switched on (gA=25). For the alternative model which has the BK-type current switched on and the A-type potassium current switched off please see the gBK version of the model. This CellML model runs in PCEnv and COR to replicate the published results (figure 5c). Please note that the model needs to be run for at least 3000ms to allow the model to reach stability.
ABSTRACT: Dopamine (DA) released from the hypothalamus tonically inhibits pituitary lactotrophs. DA (at micromolar concentration) opens potassium channels, hyperpolarizing the lactotrophs and thus preventing the calcium influx that triggers prolactin hormone release. Surprisingly, at concentrations ~1000 lower, DA can stimulate prolactin secretion. Here, we investigated whether an increase in a K+ current could mediate this stimulatory effect. We considered the fast K+ currents flowing through large-conductance BK channels and through A-type channels. We developed a minimal lactotroph model to investigate the effects of these two currents. Both I BK and I A could transform the electrical pattern of activity from spiking to bursting, but through distinct mechanisms. I BK always increased the intracellular Ca2+ concentration, while I A could either increase or decrease it. Thus, the stimulatory effects of DA could be mediated by a fast K+ conductance which converts tonically spiking cells to bursters. In addition, the study illustrates that a heterogeneous distribution of fast K+ conductances could cause heterogeneous lactotroph firing patterns.
The original paper reference is cited below:
Low dose of dopamine may stimulate prolactin secretion by increasing fast potassium currents, Joel Tabak, Natalia Toporikova, Marc E. Freeman, and Richard Bertram, 2007, Journal of Computational Neuroscience, 22, 211-222. PubMed ID: 17058022